Organism: Streptomyces globisporus

Member: (3S)-3-amino-3-(3-chloro-4-hydroxyphenyl)propanoyl-[peptidyl-carrier protein SgcC2] monooxygenase, gene sgcC, UniProt Q8GMG6, EC 1.14.14.15
  (3S)-3-amino-3-(3-chloro-4-hydroxyphenyl)propanoyl-[SgcC2 peptidyl-carrier protein] + FADH2 + O2 => (3S)-3-amino-3-(3-chloro-4,5-dihydroxyphenyl)propanoyl-[SgcC2 peptidyl-carrier protein] + FAD + H2O + H(+) [RHEA:41560] PMID:18426211
  Regulation: The SgcE6-SgcC hydroxylation activity decreases in the presence of excess FAD.
  Evidence for the pathway: experimental (PMID:12183628, PMID:18426211)
Member: NADH-dependent FAD reductase, gene sgcE6, UniProt Q8GME2, EC 1.5.1.37
  FAD + NADH + 2 H(+) => FADH2 + NAD(+) [RHEA:30147] PMID:19817865, PMID:18426211
  Regulation: The SgcE6-SgcC hydroxylation activity decreases in the presence of excess FAD.
  Evidence for the pathway: experimental (PMID:18426211)

Pathway: Antibiotic biosynthesis in Streptomyces globisporus.
